MNXR141501: peptidyl-dipeptidase A

Reaction: L-histidyl-L-leucine + N-benzoylglycine = Hip-His-Leu + H2O
Not balanced or not checked.
Compounds:
- L-histidyl-L-leucine (MNXM1094943; chebi:147392), C12H20N4O3, charge 0, SMILES CC(C)C[C@H](NC(=O)[C@@H]([NH3+])CC1=CNC=N1)C(=O)[O-]
- N-benzoylglycine (MNXM1577; chebi:606565), C9H8NO3, charge -1, SMILES O=C([O-])CNC(=O)C1=CC=CC=C1
- Hip-His-Leu (MNXM167909; sabiorkM:27199)
- H2O (WATER; mnx:WATER), H2O, charge 0, SMILES [H]O[H]
EC numbers: 3.4.15.1 (peptidyl-dipeptidase A)

The same reaction in each source database:
- SABIO-RK 12020: H2O + Hip-His-Leu = Hippurate + His-Leu
